AMP biosynthesis via salvage pathway in Ureaplasma urealyticum serovar 10 (strain ATCC 33699 / Western)

Class: Purine metabolism

Sub-pathway: AMP from ADP
Step 1 of 1: Adenylate kinase, gene adk (UUR10_0246), UniProt B5ZB60, EC 2.7.4.3
  AMP + ATP = 2 ADP [RHEA:12973]
  Location: Cytoplasm
  Function: Catalyzes the reversible transfer of the terminal phosphate group between ATP and AMP. Plays an important role in cellular energy homeostasis and in adenine nucleotide metabolism.
  Evidence for the pathway: by sequence model
